IMP biosynthesis via salvage pathway in Mycobacterium leprae (strain TN)

Class: Purine metabolism

Member: GMP reductase, gene guaB1 (ML2066), UniProt O32912, EC 1.7.1.7
  GMP + NADPH + 2 H(+) => IMP + NH4(+) + NADP(+) [RHEA:17185]
  Cofactors: a monovalent cation
  Evidence for the pathway: by sequence model

Sub-pathway: IMP from hypoxanthine
Step 1 of 1: Hypoxanthine-guanine phosphoribosyltransferase, gene hpt (ML0214), UniProt O69537, EC 2.4.2.8
  hypoxanthine + 5-phospho-alpha-D-ribose 1-diphosphate => IMP + diphosphate [RHEA:17973]
  guanine + 5-phospho-alpha-D-ribose 1-diphosphate => GMP + diphosphate [RHEA:25424]
  Cofactors: Mg(2+)
  Location: Cytoplasm
  Evidence for the pathway: by similarity
